Protein Synthesis: Glycine
Source: PathBank, through Pathway Commons. Organism: Homo sapiens.
The pairs below are inferred automatically from reactions and complexes. Any citations are for those, not for the pair itself.

Network:
glycine is consumed under control of GARS1.
glycine is used to produce adenosine 5'-monophosphate [PMID 911815, 1874447, 1998498, 2176490, 2785919, 3170595 and 24 more].
GARS1 controls production of adenosine 5'-monophosphate.
Found in complexes with one another: FAU, RACK1, RPL10, RPL10A, RPL11, RPL12, RPL13, RPL13A, RPL14, RPL15, RPL17, RPL18, RPL18A, RPL19, RPL21, RPL22, RPL23, RPL23A, RPL24, RPL26, RPL27, RPL27A, RPL28, RPL29, RPL3, RPL30, RPL31, RPL32, RPL34, RPL35, RPL35A, RPL36, RPL36A, RPL37, RPL37A, RPL38, RPL39, RPL4, RPL41, RPL5, RPL6, RPL7, RPL7A, RPL8, RPL9, RPLP0, RPLP1, RPLP2, RPS10, RPS11, RPS12, RPS13, RPS14, RPS15, RPS15A, RPS16, RPS17, RPS18, RPS19, RPS2, RPS20, RPS21, RPS23, RPS24, RPS25, RPS26, RPS27, RPS28, RPS29, RPS3, RPS3A, RPS4X, RPS5, RPS6, RPS7, RPS8, RPS9, RPSA, UBA52 [PMID 11960984, 12777385, 14681386, 14681455, 14743216, 15883184 and 7 more].
Found in complexes with one another: FAU, RACK1, RPL10, RPL10A, RPL11, RPL12, RPL13, RPL13A, RPL14, RPL15, RPL17, RPL18, RPL18A, RPL19, RPL21, RPL22, RPL23, RPL23A, RPL24, RPL26, RPL27, RPL27A, RPL28, RPL29, RPL3, RPL30, RPL31, RPL32, RPL34, RPL35, RPL35A, RPL36, RPL36A, RPL37, RPL37A, RPL38, RPL39, RPL4, RPL41, RPL5, RPL6, RPL7, RPL7A, RPL8, RPL9P7, RPLP0, RPLP1, RPLP2, RPS10, RPS11, RPS12, RPS13, RPS14, RPS15, RPS15A, RPS16, RPS17, RPS18, RPS19, RPS2, RPS20, RPS21, RPS23, RPS24, RPS25, RPS26, RPS27, RPS28, RPS29, RPS3, RPS3A, RPS4X, RPS5, RPS6, RPS7, RPS8, RPS9, RPSA, UBA52 [PMID 12777385, 14681386, 14681455, 25901680, 26684695, 30075139 and 2 more].
Found in complexes with one another: FAU, RACK1, RPL10, RPL10A, RPL11, RPL12, RPL13, RPL13A, RPL14, RPL15, RPL17, RPL18, RPL18A, RPL19, RPL21, RPL22, RPL23, RPL23A, RPL24, RPL26, RPL27, RPL27A, RPL28, RPL29, RPL3, RPL30, RPL31, RPL32, RPL34, RPL35, RPL35A, RPL36, RPL36A, RPL37, RPL37A, RPL38, RPL39, RPL4, RPL41, RPL5, RPL6, RPL7, RPL7A, RPL8, RPL9P8, RPLP0, RPLP1, RPLP2, RPS10, RPS11, RPS12, RPS13, RPS14, RPS15, RPS15A, RPS16, RPS17, RPS18, RPS19, RPS2, RPS20, RPS21, RPS23, RPS24, RPS25, RPS26, RPS27, RPS28, RPS29, RPS3, RPS3A, RPS4X, RPS5, RPS6, RPS7, RPS8, RPS9, RPSA, UBA52 [PMID 12777385, 14681386, 14681455, 25901680, 26684695, 30075139 and 2 more].

Genes (82): FAU, GARS1, RACK1, RPL10, RPL10A, RPL11, RPL12, RPL13, RPL13A, RPL14, RPL15, RPL17, RPL18, RPL18A, RPL19, RPL21, RPL22, RPL23, RPL23A, RPL24, RPL26, RPL27, RPL27A, RPL28, RPL29, RPL3, RPL30, RPL31, RPL32, RPL34, RPL35, RPL35A, RPL36, RPL36A, RPL37, RPL37A, RPL38, RPL39, RPL4, RPL41, RPL5, RPL6, RPL7, RPL7A, RPL8, RPL9, RPL9P7, RPL9P8, RPLP0, RPLP1, RPLP2, RPS10, RPS11, RPS12, RPS13, RPS14, RPS15, RPS15A, RPS16, RPS17, RPS18, RPS19, RPS2, RPS20, RPS21, RPS23, RPS24, RPS25, RPS26, RPS27, RPS28, RPS29, RPS3, RPS3A, RPS4X, RPS5, RPS6, RPS7, RPS8, RPS9, RPSA, UBA52
Small molecules (2): adenosine 5'-monophosphate; glycine